iRhto1108C (BioModels MODEL2408140001): Pyrimidine metabolism
Organism: an unnamed organism
50 reactions and 40 genes.
The model assigns no subsystems; reactions are grouped by the KEGG pathway of their KEGG reaction, so a group may be only a fragment of its pathway.

- CMP + H2O => cytidine + phosphate in the cytoplasm. 5'-nucleotidase (CMP) (EC 3.1.3.5), encoded by SDT1 [rt1627].
- cytidine + H2O + H+ => ammonium + uridine in the cytoplasm. cytidine deaminase (EC 3.5.4.5), encoded by CDD1 [rt7919].
- ATP + uridine => ADP + H+ + UMP in the cytoplasm. uridine kinase (ATP:uridine) (EC 2.7.1.48), encoded by URK1 [rt0265].
- H2O + UMP => phosphate + uridine in the cytoplasm. 5'-nucleotidase (UMP) (EC 3.1.3.5), encoded by SDT1 [rt1627].
- GTP + uridine => GDP + H+ + UMP in the cytoplasm. uridine kinase (GTP:uridine) (EC 2.7.1.48), encoded by URK1 [rt0265].
- ATP + UMP => ADP + UDP in the cytoplasm. UMP kinase (EC 2.7.4.4), encoded by URA6 [rt4822].
- phosphate + uridine <=> alpha-D-ribose 1-phosphate + uracil in the cytoplasm. pyrimidine-nucleoside phosphorylase (uracil) (EC 2.4.2.2), no gene assigned.
- PRPP + uracil => diphosphate + UMP in the cytoplasm. uracil phosphoribosyltransferase (EC 2.4.2.9), encoded by FUR1 [rt5873] or rt6727.
- ribose-5-phosphate + uracil <=> H2O + pseudouridine 5'-phosphate in the cytoplasm. yUMP synthetase (EC 4.2.1.70), encoded by DEG1 [rt6068] or PUS4 [rt7720] or PUS1 [rt8055].
- H2O + uridine => D-ribose + uracil in the cytoplasm. uridine hydrolase (EC 3.2.2.3), encoded by URH1 [rt4016] or rt5402.
- cytidine + GTP => CMP + GDP + H+ in the cytoplasm. cytidine kinase (GTP) (EC 2.7.1.48), encoded by URK1 [rt0265].
- 2 ATP + L-glutamine + H2O + bicarbonate => 2 ADP + carbamoyl phosphate + L-glutamate + 2 H+ + phosphate in the cytoplasm. carbamoyl-phosphate synthase (glutamine-hydrolysing) (EC 6.3.5.5), encoded by CPA1 [rt4929] and URA2 [rt8313] and CPA2,URA2 [rt3934].
- L-aspartate + carbamoyl phosphate => N-carbamoyl-L-aspartate + H+ + phosphate in the cytoplasm. aspartate carbamoyltransferase (EC 6.3.5.5), encoded by URA2 [rt8313].
- (S)-dihydroorotate + H2O <=> N-carbamoyl-L-aspartate + H+ in the cytoplasm. dihydroorotase (EC 3.5.2.3), encoded by URA4 [rt3923].
- dCMP + H2O + H+ => dUMP + ammonium in the cytoplasm. dCMP deaminase (EC 3.5.4.12), encoded by DCD1 [rt0757] or rt8268.
- dUMP + 5,10-methylenetetrahydrofolate => dihydrofolic acid + dTMP in the cytoplasm. thymidylate synthase (EC 2.1.1.45), encoded by CDC21 [rt2477] or (CDC21 [rt2477] and rt2476).
- ATP + dTMP => ADP + dTDP in the cytoplasm. dTMP kinase (EC 2.7.4.9), encoded by CDC8 [rt6884].
- ATP + dTDP => ADP + dTTP in the cytoplasm. nucleoside diphosphate kinase (EC 2.7.4.6), encoded by YNK1 [rt7311] or rt0575.
- dTMP + H2O => phosphate + thymidine in the cytoplasm. 5'-nucleotidase (dTMP) (EC 3.1.3.5), no gene assigned.
- ATP + thymidine => ADP + dTMP + H+ in the cytoplasm. thymidine kinase (ATP:thymidine) (EC 2.7.1.21), no gene assigned.
- ATP + dUMP => ADP + dUDP in the cytoplasm. uridylate kinase (dUMP) (EC 2.7.4.4), encoded by URA6 [rt4822].
- ATP + dUDP => ADP + dUTP in the cytoplasm. nucleoside diphosphate kinase (EC 2.7.4.6), encoded by YNK1 [rt7311] or rt0575.
- dUTP + H2O => dUMP + H+ + diphosphate in the cytoplasm. dUTP diphosphatase (EC 3.6.1.23), encoded by DUT1 [rt0031] or HAM1 [rt5532].
- dUMP + H2O => 2'-deoxyuridine + phosphate in the cytoplasm. 5'-nucleotidase (dUMP) (EC 3.1.3.5), no gene assigned.
- ATP + 2'-deoxyuridine => ADP + dUMP + H+ in the cytoplasm. deoxyuridine kinase (ATP:deoxyuridine) (EC 2.7.1.21), no gene assigned.
- (S)-dihydroorotate + fumarate => orotate + succinate in the cytoplasm. dihydoorotic acid dehydrogenase (EC 1.3.3.1), encoded by URA1 [rt6498].
- orotidine 5'-(dihydrogen phosphate) + diphosphate <=> orotate + PRPP in the cytoplasm. orotate phosphoribosyltransferase (EC 2.4.2.10), encoded by URA5 [rt2348].
- H2O + UDP => H+ + phosphate + UMP in the Golgi. nucleoside diphosphatase (EC 3.6.1.5), encoded by GDA1 [rt1437] or YND1 [rt0602].
- ATP + UDP => ADP + UTP in the cytoplasm. nucleoside-diphosphate kinase (ATP:UDP) (EC 2.7.4.6), encoded by YNK1 [rt7311] or rt0575.
- ATP + L-glutamine + H2O + UTP => ADP + CTP + L-glutamate + 2 H+ + phosphate in the cytoplasm. CTP synthase (glutamine) (EC 6.3.4.2), encoded by URA7 [rt8107].
- ATP + ammonium + UTP => ADP + CTP + 2 H+ + phosphate in the cytoplasm. CTP synthase (NH3) (EC 6.3.4.2), encoded by URA7 [rt8107]. turn off since CTPS2_c is the biochemically correct reaction Closed in the default model.
- H+ + orotidine 5'-(dihydrogen phosphate) => CO2 + UMP in the cytoplasm. orotidine-5'-phosphate decarboxylase (EC 4.1.1.23), encoded by URA3 [rt3750].
- CDP + TRX1 => dCDP + H2O + TRX1 disulphide in the nucleus. ribonucleotide reductase (CDP) (EC 1.17.4.1), encoded by RNR1 [rt2922] and (RNR2 [rt5869] or (RNR2 [rt5869] and rt2804)) and TRX2 [rt6971].
- ATP + UMP => ADP + UDP in the nucleus. UMP kinase (EC 2.7.4.4), encoded by URA6 [rt4822].
- ATP + dUMP => ADP + dUDP in the nucleus. uridylate kinase (dUMP) (EC 2.7.4.4), encoded by URA6 [rt4822].
- dCMP + H2O => deoxycytidine + phosphate in the cytoplasm. 5'-nucleotidase (dCMP) (EC 3.1.3.5), no gene assigned.
- deoxycytidine + H2O + H+ => 2'-deoxyuridine + ammonium in the cytoplasm. deoxycytidine deaminase (EC 3.5.4.5), encoded by CDD1 [rt7919].
- CMP + H2O => cytosine + ribose-5-phosphate in the cytoplasm. CMP nucleosidase (EC 3.2.2.10), no gene assigned.
- cytosine + H2O + H+ => ammonium + uracil in the cytoplasm. cytosine deaminase (EC 3.5.4.1), encoded by FCY1 [rt6191].
- ATP + CMP => ADP + CDP in the cytoplasm. cytidylate kinase (CMP) (EC 2.7.4.14), no gene assigned.
- ATP + CDP => ADP + CTP in the cytoplasm. nucleoside diphosphate kinase (EC 2.7.4.6), encoded by YNK1 [rt7311] or rt0575.
- CDP + TRX1 => dCDP + H2O + TRX1 disulphide in the cytoplasm. ribonucleotide reductase (CDP) (EC 1.17.4.1), encoded by RNR1 [rt2922] and (RNR2 [rt5869] or (RNR2 [rt5869] and rt2804)) and TRX2 [rt6971].
- ATP + dCDP => ADP + dCTP in the cytoplasm. nucleoside diphosphate kinase (EC 2.7.4.6), encoded by YNK1 [rt7311] or rt0575.
- dCTP + H2O + H+ => dUTP + ammonium in the cytoplasm. dCTP deaminase (EC 3.5.4.12), encoded by DCD1 [rt0757].
- ATP + dCMP <=> ADP + dCDP in the cytoplasm. cytidylate kinase (dCMP) (EC 2.7.4.14), no gene assigned.
- H+ + NADPH + TRX1 disulphide => NADP(+) + TRX1 in the cytoplasm. thioredoxin reductase (NADPH) (EC 1.8.1.9, 1.8.1.7), encoded by (TRR1 [rt1320] and TRX2 [rt6971]) or (TRR1 [rt1320] and TRX1 [rt7651]) or TRR1 [rt1320].
- TRX1 + UDP => dUDP + H2O + TRX1 disulphide in the cytoplasm. ribonucleotide reductase (UDP) (EC 1.17.4.1), encoded by RNR1 [rt2922] and (RNR2 [rt5869] or (RNR2 [rt5869] and rt2804)) and TRX2 [rt6971].
- Dihydrothymine + H2O <=> 3-Ureidoisobutyrate + H+ in the cytoplasm. 5,6-Dihydrothymine amidohydrolase (EC 3.5.2.2), encoded by rt3509.
- H+ + NADPH + TRX1 disulphide => NADP(+) + TRX1 in the mitochondrion. thioredoxin reductase (NADPH) (EC 1.8.1.9, 1.8.1.7), encoded by TRX3,TRX1 [rt0553] and GLR1 [rt7114].
- TRX1 + UDP => dUDP + H2O + TRX1 disulphide in the nucleus. ribonucleotide reductase (UDP) (EC 1.17.4.1), encoded by RNR1 [rt2922] and (RNR2 [rt5869] or (RNR2 [rt5869] and rt2804)) and TRX2 [rt6971].